pentalenolactone D (cpd23965) in ModelSEED biochemistry

formula C15H19O4, charge -1, mass 264.0; SMILES C[C@@H]1C(=O)OC[C@H]2C(C(=O)[O-])=C[C@@H]3CC(C)(C)C[C@]312; InChIKey MRLXXQBBRNRWDA-LIEMUPCESA-M

Synonyms: (4S,4aR,7aS,9aR)-4,6,6-trimethyl-3-oxo-1,3,4,5,6,7,7a,9a-octahydropentaleno[1,6a-c]pyran-9-carboxylate; pentalenolactone D anion

MetaCyc CPD-13621; ChEBI 70787

Formed in:
- H2O [inside] + ATP [inside] + pentalenolactone D [inside] => ADP [inside] + Phosphate [inside] + H+ [inside] + pentalenolactone D [outside] (rxn18748, EC 3.6.3.44)
- NADPH + O2 + H+ + 1-deoxy-11-oxopentalenate => H2O + NADP + pentalenolactone D (rxn23082, EC 1.14.13.-, 1.14.13.170)
Consumed in:
- O2 + 2-Oxoglutarate + pentalenolactone D => H2O + CO2 + Succinate + pentalenolactone E (rxn23088, EC 1.14.11.-)
- 2 O2 + 2 2-Oxoglutarate + pentalenolactone D => H2O + 2 CO2 + 2 Succinate + pentalenolactone F (rxn48098, EC 1.14.11.36)